Phosphatase-2A-leucine (cpd27855) in ModelSEED biochemistry

formula C6H12NO2R, charge 0; SMILES *[NH2+][C@@H](CC(C)C)C(=O)[O-]

Synonyms: C-terminal L-leucine residue; a C-terminal [phosphatase 2A protein]-leucine; a [phosphatase 2A protein] C-terminal L-leucine

MetaCyc Phosphatase-2A-leucine; ChEBI 90516

Formed in:
- H2O + Phosphatase-2A-leucine-methyl-ester <=> H+ + Methanol + Phosphatase-2A-leucine (rxn22776, EC 3.1.1.89)
Consumed in:
- S-Adenosyl-L-methionine + Phosphatase-2A-leucine <=> S-Adenosyl-homocysteine + Phosphatase-2A-leucine-methyl-ester (rxn22773, EC 2.1.1.233)